endo-1,3(4)-beta-glucanase
KEGG ortholog K01180
EC: 3.2.1.6

## Functional classification
- KEGG Orthology (KO) > Not Included in Pathway or Brite > Unclassified: metabolism > Enzymes with EC numbers
- Enzymes > 3. Hydrolases > 3.2  Glycosylases > 3.2.1  Glycosidases, i.e. enzymes that hydrolyse O- and S-glycosyl compounds > 3.2.1.6  endo-1,3(4)-beta-glucanase

## Genes in model organisms
- Saccharomyces cerevisiae (budding yeast): ACF2, DSE4
- Arabidopsis thaliana (thale cress): AT1G18310, AT5G15870
- Schizosaccharomyces pombe (fission yeast): eng2, eng1
- Oryza sativa japonica (Japanese rice): 4346925

## References
- Baladron V et al. Eng1p, an endo-1,3-beta-glucanase localized at the daughter side of the septum, is involved in cell separation in Saccharomyces cerevisiae. Eukaryot Cell 1:774-86 (2002) doi:10.1128/EC.1.5.774-786.2002
